PHS1 (SGD:S000003633)
GO-CAM causal activity model. Organism: Saccharomyces cerevisiae S288C.

Annotated activities:
- PHS1 has 3-hydroxyacyl-CoA dehydratase activity [PMID 23416297]
- PHS1 has enoyl-CoA hydratase activity [PMID 18272525]
- PHS1 acts in sphingolipid biosynthetic process [PMID 18272525]
- PHS1 acts in vacuolar transport [PMID 16943325]
- PHS1 acts in fatty acid elongation [PMID 23416297]
Other statements:
- PHS1 (located in endoplasmic reticulum membrane) [PMID 18272525]
- PHS1 (located in endoplasmic reticulum) [PMID 14562095]
- PHS1 (located in fungal-type vacuole membrane) [PMID 14690591]
- PHS1 (located in fungal-type vacuole) [PMID 14562095]
- PHS1 (located in nuclear outer membrane-endoplasmic reticulum membrane network) [PMID 14690591]